Vgll3 (MGI:MGI:1920819)
GO-CAM causal activity model. Organism: Mus musculus.

Annotated activities:
- Vgll3 has protein binding; input Tead1 [physical interaction: PMID 17689488]